Protein: IKBKE (inhibitor of nuclear factor kappa B kinase subunit epsilon)
Species: Homo sapiens
Database: PhosphoSitePlus regulatory sites
Protein type: EC 2.7.11.10; Inhibitor; KINASE; Kinase, protein; Protein kinase, Other; Protein kinase, Ser/Thr (non-receptor)
UniProt: Q14164

Modified sites with a known effect (7):
- K30 ubiquitylation: VYKARNKkSGELVAV | domain Pkinase | function: molecular association, regulation; phosphorylation; enzymatic activity, induced | process: carcinogenesis, induced; cell growth, induced; transcription, induced | protein binding: IKKB (induced); IKKG (induced) | note: regulates NF-kB pathway activation- TLR signaling, enhanced CYLD phosphorylation | PMID 23453969
- Y153 phosphorylation: GEEGQSIyKLTDFGA | domain Pkinase | function: enzymatic activity, induced | process: cell motility, induced | PMID 27287717
- S172 phosphorylation: DDDEKFVsVYGTEEY | domain Pkinase | function: enzymatic activity, induced | process: transcription, induced | PMID 11839743; 23478265; 27346349; 32747502
- Y179 phosphorylation: SVYGTEEyLHPDMYE | domain Pkinase | function: enzymatic activity, induced | process: cell motility, induced | PMID 27287717
- K231 sumoylation: FGGPRRNkEIMYRIT | domain Pkinase | function: intracellular localization; phosphorylation | process: apoptosis, inhibited; transcription, induced | note: induces NF-kB phosphorylation | PMID 20188669
- K401 ubiquitylation: DPALDVPkFVPKVDL | domain TBK1_CCD1 | function: molecular association, regulation; phosphorylation; enzymatic activity, induced | process: carcinogenesis, induced; cell growth, induced; transcription, induced | protein binding: IKKB (induced); IKKG (induced) | note: regulates NF-kB pathway activation- TLR signaling, enhanced CYLD phosphorylation | PMID 23453969
- T501 phosphorylation: ELRSRLRtLAEVLSR | domain TBK1_CCD1 | function: phosphorylation; enzymatic activity, induced | process: signaling pathway regulation | note: IFN signaling | PMID 24882218
